DKH (cpd04242) in ModelSEED biochemistry

formula C6H9O6, charge -1, mass 177.0

Formed in:
- H2O + DKDI <=> H+ + DKH (rxn03931, EC 3.7.1.-)
- 5-Deoxy glucuronic acid <=> DKH (rxn12146, EC 5.3.1.-)
Consumed in:
- ATP + DKH <=> ADP + H+ + DKHP (rxn03932)